his-67 (WB:WBGene00001941)
GO-CAM causal activity model. Organism: Caenorhabditis elegans.

Annotated activities:
- his-1 acts in positive regulation of transcription by RNA polymerase II (happens during response to hypoxia; input hsp-16.1) [PMID 23229554]